Pathway figure: Pue for different pathways
Paper: Molecular Mechanisms of Anticancer Activities of Puerarin. Bashir Ahmad, et al. Cancer Manag Res. 2020;12:79-90. PMC6956866, F3
Possible Homo sapiens genes, matched automatically to the figure's text: CD40, IFNG, CD163, ARG1, CXCR4, ATG5

Caption: Schematic of Pue for different pathways. (A) Pue inhibits cancer cell proliferation, migration, and adhesion through the NF-kB and AMPK pathways. In NF-kB, Pue inhibits TNF-α, TRL-4, IKKβ, IkBα, and NF-kB translocation from the cytoplasm to the nucleus, which further inhibits COX-2, MMP-2,9, CXCR4, CCR7, VCAM, and ICAM. In the AMPK pathway, Pue activates AMPK, ACC, and GSK-3b, which further inhibit CRE and MDR1. (B) Pue inhibits tumor growth and inflammation through activation of M1 markers, including iNOS, CD197+, and CD40+, inhibit M2 markers, including CD163+, Arg-1+, and CD206+. Furthermore, Pue activates IFN-g, TNF-α, and IL-12 and inhibits IL-10, IL-4, and TGF-β. (C) Pue inhibits the Akt and ERK expression, increases the Atg-5 expression, and LC3I conversion to LC3II, as a result induces autophagy.
